Compound: Neurophysin I
KEGG compound C16077

Properties:
  Sequence: Ala Ala Pro Asp Leu Asp Val Arg Lys Cys Leu Pro Cys Gly Pro Gly Gly Lys Gly Arg Cys Phe Gly Pro Asn Ile Cys Cys Ala Glu Glu Leu Gly Cys Phe Val Gly Thr Ala Glu Ala Leu Arg Cys Gln Glu Glu Asn Tyr Leu Pro Ser Pro Cys Gln Ser Gly Gln Lys Ala Cys Gly Ser Gly Gly Arg Cys Ala Val Leu Gly Leu Cys Cys Ser Pro Asp Gly Cys His Ala Asp Pro Ala Cys Asp Ala Glu Ala Thr Phe Ser Gln Arg (Disulfide bridge: 10-54; 13-27; 21-44; 28-34; 61-73; 67-85; 74-79)
  Type: Peptide
  Organism: Homo sapiens

Classification:
  Bioactive peptides > Pituitary hormones > Posterior pituitary hormone

Cross-references:
  PubChem: 47205387
  ChEBI: 80293
  J-GLOBAL: J2.797.570D
